Organism: Homo sapiens

Steps (the source gives no order):

Reaction 1: IL17RA and IL17RB bind IL25 dimer
Equation: IL17RA [plasma membrane] + 2xIL25 [extracellular region] + IL17RB [plasma membrane] => 2xIL17E:IL17RA:IL17RB [plasma membrane]
Inferred from mouse:
Interleukin-25 (IL25, IL17E) dimers bind a receptor complex of Interleukin-17 receptor B (IL17RB) and Interleukin-17 receptor A (IL17RA) (Rickel et al. 2008). This is a Black Box event because the order of receptor binding is unclear.
Where:
  2xIL25 = complex of 2 IL25
  2xIL17E:IL17RA:IL17RB = complex of IL17RA, 2xIL25, IL17RB
Evidence (PubMed): 18768888

Reaction 2: IL17RA and IL17RC bind IL17A dimer,IL17F dimer,IL17A:IL17F
Equation: IL17RC [plasma membrane] + IL17RA [plasma membrane] + IL17RA:IL17RC ligands [extracellular region] => IL17RA:IL17RC:IL17A dimer,L17F dimer,IL17A:IL17F [plasma membrane]
Positive regulators: 8:IL17RA [plasma membrane] (active unit: 8 homodimer)
The Interleukin-17 receptor A/C complex is a dimer of Interleukin-17 receptor A (IL17RA) and Interleukin-17 receptor C (IL17RC). It binds interleukin-17A (IL17A) dimers, IL17F dimers and IL17A:IL17F heterodimers (IL17A:IL17F) (Yao et al. 1995, Toy et al. 2006). IL17A and IL17F homodimers tend to disfavor binding of a second molecule of IL17RA to the receptor/ligand complex (Liu et al. 2013). Engagement of IL17RA or IL17RC by IL17A or IL17F brings about an allosteric 'preference' for the second receptor-binding site to engage a different receptor to form a heterodimeric receptor complex (Ely et al. 2003) This is a Black Box event because the order of receptor binding is unclear.
Secreted SARS-CoV-2 ORF8 (8) binds to IL17RA and activates IL17 signaling pathway leading to an increased secretion of cytokines/chemokines thus contributing to cytokine storm during SARS-CoV-2 infection (Lin X et al. 2021).
Where:
  IL17RA:IL17RC ligands = any of 2xIL17A, 2xIL17F, IL17A:IL17F
  2xIL17A = complex of 2 IL17A
  2xIL17F = complex of 2 IL17F
  IL17A:IL17F = complex of IL17A, IL17F
  IL17RA:IL17RC:IL17A dimer,L17F dimer,IL17A:IL17F = complex of IL17RC, IL17RA, IL17RA:IL17RC ligands
  8:IL17RA = complex of 8 homodimer, IL17RA
  8 homodimer = complex of 2 8
Evidence (PubMed): 8777726, 33723527, 16785495, 23695682, 19838198, 16397230, 11574464

Reaction 3: IL17RA:IL17RE binds IL17C dimer
Equation: IL17RA [plasma membrane] + IL17RE [plasma membrane] + 2xIL17C [extracellular region] => IL17C dimer:IL17RA:IL17RE [plasma membrane]
The Interleukin-17C (IL17C) dimers bind a heterodimeric receptor complex of Interleukin-17 receptor A (IL17RA) and IL17RE, which is expressed predominantly on epithelial cells . IL17C has an essential role in host mucosal defense against infection. It is an epithelial cell derived cytokine regulated by Toll-like receptor (TLR) agonists to promote host-defense responses (Ramirez-Carrozzi et al. 2011). This is a Black Box event because the order of receptor binding is unclear.
Where:
  2xIL17C = complex of 2 IL17C
  IL17C dimer:IL17RA:IL17RE = complex of IL17RA, IL17RE, 2xIL17C
Evidence (PubMed): 23834281, 21993849, 21993848

Genes (sub-pathways included) (71): ATF1, ATF2, BTRC, CHUK, CREB1, CUL1, DUSP3, DUSP4, DUSP6, DUSP7, ELK1, FBXW11, FOS, IKBKB, IKBKG, IL17A, IL17C, IL17F, IL17RA, IL17RB, IL17RC, IL17RE, IL25, IRAK1, IRAK2, JUN, MAP2K1, MAP2K3, MAP2K4, MAP2K6, MAP2K7, MAP3K7, MAP3K8, MAPK1, MAPK10, MAPK11, MAPK14, MAPK3, MAPK7, MAPK8, MAPK9, MAPKAPK2, MAPKAPK3, MEF2A, MEF2C, NFKB1, NOD1, NOD2, PPP2CA, PPP2CB, PPP2R1A, PPP2R1B, PPP2R5D, RIPK2, RPS27A, RPS6KA1, RPS6KA2, RPS6KA3, RPS6KA5, SKP1, TAB1, TAB2, TAB3, TNIP2, TRAF6, UBA52, UBB, UBC, UBE2N, UBE2V1, VRK3
Severe acute respiratory syndrome coronavirus 2 genes: 8

These steps make up the pathway: Interleukin-17 signaling
Reactome R-HSA-448424; GO: interleukin-17-mediated signaling pathway (GO:0097400)

Part of: Signaling by Interleukins
Contains the pathways:
- MAP kinase activation

Interleukin-17 (IL17) is a family of cytokines (Kawaguchi et al. 2004, Gu et al. 2013). IL17A, the founding member of the family is able to induce the production of other cytokines and chemokines, such as IL6, IL8, and granulocyte colony-stimulating factor (G-CSF) in a variety of cell types, including activated T-cells. It plays a pivotal role in host defenses in response to microbial infection and is involved in the pathogenesis of autoimmune diseases and allergic syndromes. IL17 activates several downstream signaling pathways including NFkB, MAPKs and C/EBPs, inducing the expression of antibacterial peptides, proinflammatory chemokines and cytokines and matrix metalloproteases (MMPs). IL17 can stabilize the mRNA of genes induced by TNF-alpha. IL17 signal transduction is mediated by the cytosolic adaptor molecule ACT1 (also known as CIKS).
The receptor for IL17D is unknown (Gu et al. 2013).
Evidence (PubMed): 23557798, 15577820, 24011563